MNXR184633: reaction in the MetaNetX namespace

Reaction: S-adenosyl-L-homocysteine + H(+) + 3,5-dibromo-2-(3,5-dibromo-2-methoxyphenoxy)phenol = S-adenosyl-L-methionine + 2,4-dibromo-6-(2,4-dibromo-6-hydroxyphenoxy)phenol
Mass and charge balanced.
Compounds:
- S-adenosyl-L-homocysteine (MNXM1102167; chebi:57856), C14H20N6O5S, charge 0, SMILES NC1=NC=NC2=C1N=CN2[C@@H]1O[C@H](CSCC[C@H]([NH3+])C(=O)[O-])[C@@H](O)[C@H]1O
- H(+) (MNXM1; mnx:PROTON), H, charge 1, SMILES [H+]
- 3,5-dibromo-2-(3,5-dibromo-2-methoxyphenoxy)phenol (MNXM818684; metacycM:CPD-20562), C13H8Br4O3, charge 0, SMILES COC1=C(OC2=C(O)C=C(Br)C=C2Br)C=C(Br)C=C1Br
- S-adenosyl-L-methionine (MNXM1363767; chebi:59789), C15H23N6O5S, charge 1, SMILES C[S+](CC[C@H]([NH3+])C(=O)[O-])C[C@H]1O[C@@H](N2C=NC3=C2N=CN=C3N)[C@H](O)[C@@H]1O
- 2,4-dibromo-6-(2,4-dibromo-6-hydroxyphenoxy)phenol (MNXM818685; metacycM:CPD-20563), C12H6Br4O3, charge 0, SMILES OC1=C(OC2=C(O)C(Br)=CC(Br)=C2)C(Br)=CC(Br)=C1
EC numbers: 2.1.1

The same reaction in each source database:
- MetaCyc RXN-19105: S-adenosyl-L-methionine + 2,4-dibromo-6-(2,4-dibromo-6-hydroxyphenoxy)phenol => S-adenosyl-L-homocysteine + 3,5-dibromo-2-(3,5-dibromo-2-methoxyphenoxy)phenol + H+
- ModelSEED rxn42476: S-Adenosyl-L-methionine + H+ + 2,4-dibromo-6-(2,4-dibromo-6-hydroxyphenoxy)phenol = S-Adenosyl-homocysteine + 2MeO,6'OH-BDE68
